A biosynthetic gene cluster
Organism: Aspergillus westerdijkiae (NCBI taxon 357447)
Biosynthetic class: NRPS, Type I; PKS
Locus: MG701896.1, positions 1-24204
Annotation: completeness unknown, quality questionable.

Genes, in cluster order
- AUS29496.1: halogenase. predicted role: biosynthetic, additional; domains Trp_halogenase
- AUS29497.1: bZIP transcription factor
- AUS29498.1: cytochrome P450 monooxygenase. predicted role: biosynthetic, additional; domains p450
- AUS29499.1: non-ribosomal peptide synthetase. predicted role: biosynthetic; domain order AMP-binding - PCP - Condensation_DCL - AMP-binding
- AUS29500.1: polyketide synthase. predicted role: biosynthetic; domain order PKS_KS(Iterative-KS) - PKS_AT - PKS_DH - cMT - PKS_ER - PKS_KR - PKS_PP

References: PMID 29324288

This cluster makes ochratoxin A (MIBiG BGC0002607).

Compounds
- ochratoxin A: SMILES C[C@@H]1CC2=C(C=C(C(=C2C(=O)O1)O)C(=O)N[C@@H](CC3=CC=CC=C3)C(=O)O)Cl; database ids npatlas:NPA016066